A human gene variant entry

Variations:
- mutations; OmimVar: 314375

Networks:
- N-Glycan biosynthesis (nt06015)

Diseases:
- Congenital disorders of glycosylation type II (H00119)

The variant described above: SLC35A2 mutation
KEGG variant 7355v1, Homo sapiens
Type: Loss of function
Gene: SLC35A2  solute carrier family 35 member A2

References:
- Ng BG et al. Mosaicism of the UDP-galactose transporter SLC35A2 causes a congenital disorder of glycosylation. Am J Hum Genet 92:632-6 (2013) doi:10.1016/j.ajhg.2013.03.012
